trans-4-hydroxy-L-proline(out) + L-serine(in) + Na(+)(out) = trans-4-hydroxy-L-proline(in) + L-serine(out) + Na(+)(in)
Rhea reaction RHEA:84331

Left side:
- trans-4-hydroxy-L-proline [trans-4-hydroxy-L-proline zwitterion] (outside): CHEBI:58375; formula C5H9NO3, charge 0; SMILES O=C([O-])[C@@H]1C[C@@H](O)C[NH2+]1
- L-serine [L-serine zwitterion] (inside): CHEBI:33384; formula C3H7NO3, charge 0; SMILES [NH3+][C@@H](CO)C(=O)[O-]
- Na(+) [sodium(1+)] (outside): CHEBI:29101; formula Na, charge 1; SMILES [Na+]
Right side:
- trans-4-hydroxy-L-proline [trans-4-hydroxy-L-proline zwitterion] (inside): CHEBI:58375; formula C5H9NO3, charge 0; SMILES O=C([O-])[C@@H]1C[C@@H](O)C[NH2+]1
- L-serine [L-serine zwitterion] (outside): CHEBI:33384; formula C3H7NO3, charge 0; SMILES [NH3+][C@@H](CO)C(=O)[O-]
- Na(+) [sodium(1+)] (inside): CHEBI:29101; formula Na, charge 1; SMILES [Na+]
Reaction SMILES (left to right): O=C([O-])[C@@H]1C[C@@H](O)C[NH2+]1.[NH3+][C@@H](CO)C(=O)[O-].[Na+]>>O=C([O-])[C@@H]1C[C@@H](O)C[NH2+]1.[NH3+][C@@H](CO)C(=O)[O-].[Na+]
Status: approved, transport across a membrane, chemically balanced.

Enzymes curated in Swiss-Prot (3 proteins, 3 organisms):
- Mus musculus (Mouse): Slc1a4, Neutral amino acid transporter A (O35874; experimental; PMID:30185558)
- Bos taurus (Bovine): SLC1A4, Neutral amino acid transporter A (A2VDL4; by similarity)
- Homo sapiens (Human): SLC1A4, Neutral amino acid transporter A (P43007; by similarity)

Literature: PMID:30185558
